Pathway figure: Cancer Cell-Derived Exosomes Promote HCC Tumorigenesis Through Hedgehog Pathway
Paper: Cancer Cell-Derived Exosomes Promote HCC Tumorigenesis Through Hedgehog Pathway. Li Li, et al. Front Oncol. 2021;11:756205. PMC8529041, F7
Possible Homo sapiens genes, matched automatically to the figure's text: GLI1, SHH, CCND1, NDUFA13
Possible Mus musculus genes, matched automatically to the figure's text: Gli1, Shh, Ccnd1

Caption: Diagram for the Exo-Shh activating Hedgehog signaling in HCC cells.
